Ligand: 12S-HHT
Organism: Mus musculus

Receptors in cell-cell communication lists:
1. Ltb4r2 (Leukotriene B4 receptor 2): listed by MEBOCOST; metabolite receptor